ModelSEED model template for Gram-positive bacteria, version 7. Each reaction is followed by the functional roles that bring it into a model.

H2O + trdox + Peptide-L-methionine <=> trdrd + Peptide-L-methionine (R)-S-oxide (rxn07438; conditional)
  requires: Peptide methionine sulfoxide reductase MsrB (EC 1.8.4.12) OR Peptide-methionine (R)-S-oxide reductase MsrB (EC 1.8.4.12)

The pathway above is Protein Metabolism.